# Familial breast-ovarian cancer
KEGG disease H02531
Category: Cancer

Hereditary susceptibility to breast cancer is considered to be polygenic. The most important breast cancer susceptibility genes are BRCA1 and BRCA2. Mutations in these genes confer a high risk of early-onset breast cancer and also an increased risk of ovarian cancer. Recently, mutations in RAD51C and RAD51D were identified in families with breast and ovarian cancer.

## Genes
(BROVCA1) BRCA1 (BRCA1 DNA repair associated)
(BROVCA2) BRCA2 (BRCA2 DNA repair associated)
(BROVCA3) RAD51C (RAD51 paralog C)
(BROVCA4) RAD51D (RAD51 paralog D)
(BROVCA5) PALB2 (partner and localizer of BRCA2)

## Pathways
Homologous recombination (hsa03440)
Fanconi anemia pathway (hsa03460)

## Networks
Double-strand break repair (nt06506)
Interstrand crosslink repair (nt06508)

## Subgroups
Hereditary breast ovarian cancer syndrome (HBOC)

## Classification
Human diseases in ICD-11 classification > 02 Neoplasms > Malignant neoplasms, except primary neoplasms of lymphoid, haematopoietic, central nervous system or related tissues > Malignant neoplasms, stated or presumed to be primary, of specified sites, except of lymphoid, haematopoietic, central nervous system or related tissues > Malignant neoplasms of breast > 2C65  Hereditary breast and ovarian cancer syndrome
Pathway-based classification of diseases > Replication, repair and transcription > nt06506  Double-strand break repair
Pathway-based classification of diseases > Replication, repair and transcription > nt06508  Interstrand crosslink repair

## Cross-references
ICD-11: 2C65
MeSH: D061325
OMIM: 604370 612555 613399 614291 620442

## References
Welcsh PL and King MC. BRCA1 and BRCA2 and the genetics of breast and ovarian cancer. Hum Mol Genet 10:705-13 (2001) doi:10.1093/hmg/10.7.705
Miki Y et al. A strong candidate for the breast and ovarian cancer susceptibility gene BRCA1. Science 266:66-71 (1994) PMID:7545954 [BROVCA1]
Wooster R et al. Identification of the breast cancer susceptibility gene BRCA2. Nature 378:789-92 (1995) PMID:8524414 [BROVCA2]
Pelttari LM et al. RAD51C is a susceptibility gene for ovarian cancer. Hum Mol Genet 20:3278-88 (2011) PMID:21616938 [BROVCA3]
Loveday C et al. Germline mutations in RAD51D confer susceptibility to ovarian cancer. Nat Genet 43:879-882 (2011) PMID:21822267 [BROVCA4]
Rahman N et al. PALB2, which encodes a BRCA2-interacting protein, is a breast cancer susceptibility gene. Nat Genet 39:165-7 (2007) PMID:17200668 [BROVCA5]
